Pathway: malonyl-CoA biosynthesis
Organism: Salmonella schwarzengrund (strain CVM19633)

Class: Lipid metabolism

Sub-pathway: malonyl-CoA from acetyl-CoA
Step 1 of 1: Acetyl-coenzyme A carboxylase carboxyl transferase subunit alpha, gene accA (SeSA_A0258), UniProt B4TYE5, EC 2.1.3.15
  N(6)-carboxybiotinyl-L-lysyl-[protein] + acetyl-CoA = N(6)-biotinyl-L-lysyl-[protein] + malonyl-CoA [RHEA:54728]
  Location: Cytoplasm
  Function: Component of the acetyl coenzyme A carboxylase (ACC) complex. First, biotin carboxylase catalyzes the carboxylation of biotin on its carrier protein (BCCP) and then the CO(2) group is transferred by the carboxyltransferase to acetyl-CoA to form malonyl-CoA.
  Evidence for the pathway: by sequence model
Step 1 of 1: Acetyl-coenzyme A carboxylase carboxyl transferase subunit beta, gene accD (SeSA_A2596), UniProt B4TQA2, EC 2.1.3.15
  N(6)-carboxybiotinyl-L-lysyl-[protein] + acetyl-CoA = N(6)-biotinyl-L-lysyl-[protein] + malonyl-CoA [RHEA:54728]
  Cofactors: Zn(2+)
  Location: Cytoplasm
  Function: Component of the acetyl coenzyme A carboxylase (ACC) complex. Biotin carboxylase (BC) catalyzes the carboxylation of biotin on its carrier protein (BCCP) and then the CO(2) group is transferred by the transcarboxylase to acetyl-CoA to form malonyl-CoA.
  Evidence for the pathway: by sequence model
